Regulon: PyrR regulon
Organism: Lactococcus lactis subsp. lactis Il1403
Source: RegPrecise 3
Regulator type: RNA regulatory element
Size: 10 genes in 4 operons
Method: comparative genomics reconstruction; positions are relative to the first gene's start codon
Biological process: Pyrimidine metabolism
Effector: PyrR
Regulator family: RF00515
Regulog: PyrR - Streptococcaceae

Regulated operons:
- pyrE-pyrC. Element: TAACTTTTAAACTAG... at -299 (score 59.6). Genes: pyrE (L80411): Orotate phosphoribosyltransferase (EC 2.4.2.10); pyrC (L81189): Dihydroorotase (EC 3.5.2.3).
- pyrK-pyrD-pyrF. Element: TAAAACCTTTAACTA... at -425 (score 56.3). Genes: pyrK (L183563): Dihydroorotate dehydrogenase electron transfer subunit (EC 1.3.3.1); pyrD (L182555): Dihydroorotate dehydrogenase, catalytic subunit (EC 1.3.3.1); pyrF (L181692): Orotidine 5'-phosphate decarboxylase (EC 4.1.1.23).
- carB. Element: TAAAACTTTTAATCT... at -243 (score 64.9). Genes: carB (L198033): Carbamoyl-phosphate synthase large chain (EC 6.3.5.5).
- pyrR-pyrP-pyrB-carA. Element: TCTAACCTTTAAGAT... at -218 (score 62). Genes: pyrR (L0227): Uracil phosphoribosyltransferase (EC 2.4.2.9) / Pyrimidine operon regulatory protein PyrR; pyrP (L46118): Xanthine/uracil permease; pyrB (L45002): Aspartate carbamoyltransferase (EC 2.1.3.2); carA (L43866): Carbamoyl-phosphate synthase small chain (EC 6.3.5.5).
